MNXR204250: reaction in the MetaNetX namespace

Reaction: PMF (MNXM01) [side 1] + Arginyl-Leucyl-Phenylalanine (MNXM1560563) [side 1] = PMF (MNXM01) [side 2] + Arginyl-Leucyl-Phenylalanine (MNXM1560563) [side 2]
Mass and charge balanced. Transport between compartments.
Compounds:
- PMF (MNXM01; mnx:PMF), H, charge 1, SMILES [H+]
- Arginyl-Leucyl-Phenylalanine (MNXM1560563; vmhM:argleuphe), C21H35N6O4, charge 1, SMILES [H]/N=C(/N)NCCCC([NH3+])C(O)=NC(CC(C)C)C(O)=NC(CC1=CC=CC=C1)C(=O)O

The same reaction in each source database:
- VMH ARGLEUPHEt: h [extracellular] + Arginyl-Leucyl-Phenylalanine [extracellular] => h [cytosol] + Arginyl-Leucyl-Phenylalanine [cytosol]
